Pathway figure: BGN- and DCN-mediated inhibition of the TGFB pathway and restriction of HER-2/neu signaling
Paper: Biglycan-mediated upregulation of MHC class I expression in HER-2/neu-transformed cells. Karthikeyan Subbarayan, et al. Oncoimmunology. 2018;7(4):e1373233. PMC5889282, F7
Text mining of the figure suggests these Homo sapiens genes: DCN, TGFBR2, BGN, EGFR, TGFBR1

Caption: Schematic representation of BGN- and DCN-mediated inhibition of the TGF-β pathway and restriction of HER-2/neu signaling. TGF-β1 binds to its receptors (TGF-βRI and TGF-βR2) and induces phosphorylation of TACE, resulting in its translocation to the cell surface, where TACE induces integrins and cleaves EGFR pro-ligands. EGFR ligands will initiate autocrine and paracrine EGFR signaling, which is amplified in HER2-overexpressing cells (BGNlow/neg HER-2/neu+ cells). In BGNhigh HER-2/neu+ cells, BGN and DCN bind to TGF-β1 and restricts HER-2/neu signaling, thus allowing tumor suppression to occur.
